EZR
Type: protein
Organism: Homo sapiens
Identifier: P15311
Protein name: Ezrin

Targets:
1. EZR up-regulates Metastasis (phenotype) (indirect). PMID 16488997
2. EZR up-regulates Platelet_aggregation (phenotype) (indirect). PMID 35267019
3. EZR up-regulates FES by relocalization. PMID 18046454